Compound: 5-O-Methylvisamminol
KEGG compound C09016

[Properties]
- Formula: C16H18O5
- Exact mass: 290.1154
- Mol weight: 290.31

[Classification]
- Lipids > PK  Polyketides > PK13 Aromatic polyketides > PK1311 Benzopyranoids
- Phytochemical compounds > Polyketides > Pyrones > Chromones

[Cross-references]
- CAS: 80681-42-1
- PubChem: 11208
- LIPIDMAPS: LMPK13110002
- KNApSAcK: C00002438
- NIKKAJI: J605.839F
